Follicular lymphoma
KEGG disease H01613
Category: Cancer

Follicular lymphoma (FL) is generally an indolent B cell lymphoproliferative disorder of transformed follicular center B cells. FL is characterized by diffuse lymphoadenopathy, bone marrow involvement, splenomegaly, and less commonly other extranodal sites of involvement. The genetic hallmark of FL, the translocation t(14;18)(q32;q21), results in the constitutive overexpression of the bcl 2 protein, which impairs the normal germinal centre apoptotic programme. Inactivating mutations of MLL2 are found in >80% of FL and interfere with the ability of MLL2 to activate gene transcription through H3K4 methylation. Mutations of other histone modifiers (CREBBP, EZH2, MEF2B, and EP300) are found in ;33%, 27%, 15%, and 9% of FL, respectively.

Genes
- IgH-BCL2 (translocation) (BCL2 apoptosis regulator)
- EZH2 (mutation) (enhancer of zeste 2 polycomb repressive complex 2 subunit)
- MLL2 (mutation) (lysine methyltransferase 2B; lysine methyltransferase 2D)
- CREBBP (mutation) (CREB binding lysine acetyltransferase)
- MEF2B (mutation) (BORCS8-MEF2B readthrough)
- EP300 (mutation) (EP300 lysine acetyltransferase)

Pathways
- Lysine degradation (hsa00310)

Drugs
- Chlorambucil
- Copanlisib hydrochloride hydrate
- Pemigatinib (FGFR1 rearrangement)
- Umbralisib tosylate
- Rituximab and hyaluronidase
- Obinutuzumab
- Mosunetuzumab
- Glofitamab
- Lisocabtagene maraleucel
- Tazemetostat hydrobromide (EZH2 mutation positive)
- Interferon alfa-2b
- Lenalidomide
- Ibritumomab tiuxetan (CD20-directed)

Parent group
- Non-Hodgkin lymphoma

Classification
- Human diseases in ICD-11 classification > 02 Neoplasms > Neoplasms of haematopoietic or lymphoid tissues > Mature B-cell neoplasms > 2A80  Follicular lymphoma
- Tumor markers [br08442.html]

Cross-references
- ICD-11: 2A80
- MeSH: D008224

References
- Freedman A. Follicular lymphoma: 2014 update on diagnosis and management. Am J Hematol 89:429-36 (2014) PMID:24687887 [gene, drug]
- Takata K et al. Pathology of follicular lymphoma. J Clin Exp Hematop 54:3-9 (2014) PMID:24942941 [gene, ICD-O-3]
- Kahl BS and Yang DT. Follicular lymphoma: evolving therapeutic strategies. Blood 127:2055-63 (2016) PMID:26989204 [gene, drug]
- Hiddemann W and Cheson BD. How we manage follicular lymphoma. Leukemia 28:1388-95 (2014) doi:10.1038/leu.2014.91
- Kridel R et al. Pathogenesis of follicular lymphoma. J Clin Invest 122:3424-31 (2012) PMID:23023713 [gene, drug]
- Herold M et al. Long-term follow-up of rituximab plus first-line mitoxantrone, chlorambucil, prednisolone and interferon-alpha as maintenance therapy in follicular lymphoma. J Cancer Res Clin Oncol 141:1689-95 (2015) PMID:25804839 [drug]
- Ghielmini M. Follicular lymphoma. Ann Oncol 21 Suppl 7:vii151-3 (2010) PMID:20943608 [drug]
- Rohatiner AZ et al. Meta-analysis to evaluate the role of interferon in follicular lymphoma. J Clin Oncol 23:2215-23 (2005) PMID:15684317 [drug]
